EC 4.1.1.64: 2,2-dialkylglycine decarboxylase (pyruvate)

Other names: L-alanine-alpha-ketobutyrate aminotransferase
Class: Lyases (EC 4.-.-.-) > Carbon-carbon lyases (EC 4.1.-.-) > Carboxy-lyases (EC 4.1.1.-)
Reaction catalysed:
- 2,2-dialkylglycine + pyruvate + H(+) = dialkyl ketone + L-alanine + CO2
Rhea reactions: 2,2-dialkylglycine + pyruvate + H(+) = dialkyl ketone + L-alanine + CO2 (RHEA:16073)
Comments:
- Acts on 2-amino-2-methylpropanoate (i.e. 2-methylalanine), 2-amino-2-methylbutanoate and 1-aminocyclopentanecarboxylate.
Cofactors recorded on its proteins: pyridoxal 5'-phosphate (1)

Swiss-Prot proteins (1 in 1 organisms):
- Burkholderia cepacia (Pseudomonas cepacia): dgdA (P16932)
